Relations of Homo sapiens ODF2L in Comparative Toxicogenomics Database, through Pathway Commons
Pathway Commons computed the links between genes from records about chemicals. Many just mean that two genes share a chemical or a treatment in the cited papers.

ODF2L has its expression controlled by TGFB1 [PMID 30165855].
ODF2L is affected by (-)-epigallocatechin 3-gallate [PMID 22079256]; 17beta-estradiol [PMID 30165855]; 4,4'-sulfonyldiphenol [PMID 31601247]; acrylamide [PMID 32763439]; aflatoxin B1 [PMID 27153756]; all-trans-retinoic acid [PMID 23724009]; benzo[a]pyrene [PMID 27901495]; bisphenol A [PMID 31601247]; clorgyline [PMID 19691856]; doxorubicin [PMID 29803840]; ethyl methanesulfonate [PMID 23649840]; fulvestrant [PMID 31601247]; leflunomide [PMID 28988120]; malathion [PMID 37047231]; methyl methanesulfonate [PMID 23649840]; potassium chromate [PMID 22079256]; sunitinib [PMID 31533062]; testosterone [PMID 33359661]; torcetrapib [PMID 23228038]; trichostatin A [PMID 15901671, 24935251]; valproic acid [PMID 23179753, 27188386, 29154799].